# BRCA1-BARD1-BACH1-DNA damage complex I

Organism: Homo sapiens

## Subunits
Transcription regulator protein BACH1 (BACH1, UniProt O14867). Transcriptional regulator that acts as repressor or activator. Binds, in vitro, to NF-E2 binding sites. Play important roles in coordinating transcription activation and repression by MAFK.
BRCA1-associated RING domain protein 1 (BARD1, UniProt Q99728), EC 6.3.2.-. Probable E3 ubiquitin-protein ligase. The BRCA1-BARD1 heterodimer specifically mediates the formation of 'Lys-6'-linked polyubiquitin chains and coordinates a diverse range of cellular pathways such as DNA damage repair, ubiquitination and transcriptional regulation to maintain genomic stability. Plays a central role in the control of the cell cycle in response to DNA damage. Acts by mediating ubiquitin E3 ligase activity that is required for its tumor suppressor function. Also forms a heterodimer with CSTF1/CSTF-50 to modulate mRNA processing and RNAP II stability by inhibiting pre-mRNA 3' cleavage.
Breast cancer type 1 susceptibility protein (BRCA1, UniProt P38398), EC 6.3.2.-. E3 ubiquitin-protein ligase that specifically mediates the formation of 'Lys-6'-linked polyubiquitin chains and plays a central role in DNA repair by facilitating cellular responses to DNA damage. It is unclear whether it also mediates the formation of other types of polyubiquitin chains. The E3 ubiquitin-protein ligase activity is required for its tumor suppressor function. The BRCA1-BARD1 heterodimer coordinates a diverse range of cellular pathways such as DNA damage repair, ubiquitination and transcriptional regulation to maintain genomic stability. Regulates centrosomal microtubule nucleation. Required for normal cell cycle progression from G2 to mitosis. Required for appropriate cell cycle arrests after ionizing irradiation in both the S-phase and the G2 phase of the cell cycle. Involved in transcriptional regulation of P21 in response to DNA damage. Required for FANCD2 targeting to sites of DNA damage. May function as a transcriptional regulator. Inhibits lipid synthesis by binding to inactive phosphorylated ACACA and preventing its dephosphorylation. Contributes to homologous recombination repair (HRR) via its direct interaction with PALB2, fine-tunes recombinational repair partly through its modulatory role in the PALB2-dependent loading of BRCA2-RAD51 repair machinery at DNA breaks. Component of the BRCA1-RBBP8 complex which regulates CHEK1 activation and controls cell cycle G2/M checkpoints on DNA damage via BRCA1-mediated ubiquitination of RBBP8.
DNA mismatch repair protein Mlh1 (MLH1, UniProt P40692). Heterodimerizes with PMS2 to form MutL alpha, a component of the post-replicative DNA mismatch repair system (MMR). DNA repair is initiated by MutS alpha (MSH2-MSH6) or MutS beta (MSH2-MSH6) binding to a dsDNA mismatch, then MutL alpha is recruited to the heteroduplex. Assembly of the MutL-MutS-heteroduplex ternary complex in presence of RFC and PCNA is sufficient to activate endonuclease activity of PMS2. It introduces single-strand breaks near the mismatch and thus generates new entry points for the exonuclease EXO1 to degrade the strand containing the mismatch. DNA methylation would prevent cleavage and therefore assure that only the newly mutated DNA strand is going to be corrected. MutL alpha (MLH1-PMS2) interacts physically with the clamp loader subunits of DNA polymerase III, suggesting that it may play a role to recruit the DNA polymerase III to the site of the MMR. Also implicated in DNA damage signaling, a process which induces cell cycle arrest and can lead to apoptosis in case of major DNA damages. Heterodimerizes with MLH3 to form MutL gamma which plays a role in meiosis.
DNA mismatch repair protein Msh6 (MSH6, UniProt P52701). Component of the post-replicative DNA mismatch repair system (MMR). Heterodimerizes with MSH2 to form MutS alpha, which binds to DNA mismatches thereby initiating DNA repair. When bound, MutS alpha bends the DNA helix and shields approximately 20 base pairs, and recognizes single base mismatches and dinucleotide insertion-deletion loops (IDL) in the DNA. After mismatch binding, forms a ternary complex with the MutL alpha heterodimer, which is thought to be responsible for directing the downstream MMR events, including strand discrimination, excision, and resynthesis. ATP binding and hydrolysis play a pivotal role in mismatch repair functions. The ATPase activity associated with MutS alpha regulates binding similar to a molecular switch: mismatched DNA provokes ADP-->ATP exchange, resulting in a discernible conformational transition that converts MutS alpha into a sliding clamp capable of hydrolysis-independent diffusion along the DNA backbone. This transition is crucial for mismatch repair. MutS alpha may also play a role in DNA homologous recombination repair. Recruited on chromatin in G1 and early S phase via its PWWP domain that specifically binds trimethylated 'Lys-36' of histone H3 (H3K36me3): early recruitment to chromatin to be replicated allowing a quick identification of mismatch repair to initiate the DNA mismatch repair reaction.
DNA topoisomerase 2-binding protein 1 (TOPBP1, UniProt Q92547). Required for DNA replication. Plays a role in the rescue of stalled replication forks and checkpoint control. Binds double-stranded DNA breaks and nicks as well as single-stranded DNA. Recruits the SWI/SNF chromatin remodeling complex to E2F1-responsive promoters. Down-regulates E2F1 activity and inhibits E2F1-dependent apoptosis during G1/S transition and after DNA damage. Induces a large increase in the kinase activity of ATR.